MNXR186164: reaction in the MetaNetX namespace

Reaction: octanoyl-CoA + (R)-carnitine = CoA
Not balanced or not checked.
Compounds:
- octanoyl-CoA (MNXM1093479; chebi:57386), C29H46N7O17P3S, charge -4, SMILES CCCCCCCC(=O)SCCNC(=O)CCNC(=O)[C@H](O)C(C)(C)COP(=O)([O-])OP(=O)([O-])OC[C@H]1O[C@@H](N2C=NC3=C2N=CN=C3N)[C@H](O)[C@@H]1OP(=O)([O-])[O-]
- (R)-carnitine (MNXM1105737; chebi:16347), C7H15NO3, charge 0, SMILES C[N+](C)(C)C[C@H](O)CC(=O)[O-]
- CoA (MNXM727276; chebi:57287), C21H32N7O16P3S, charge -4, SMILES CC(C)(COP(=O)([O-])OP(=O)([O-])OC[C@H]1O[C@@H](N2C=NC3=C2N=CN=C3N)[C@H](O)[C@@H]1OP(=O)([O-])[O-])[C@@H](O)C(=O)NCCC(=O)NCCS

The same reaction in each source database:
- ModelSEED rxn45202: Carnitine + Octanoyl-CoA = CoA
